Caption: The hippocampus regulates DA neuron responsivity based on context. (A) The ventral hippocampus (vHipp) activates the nucleus accumbens (NAc) to inhibit the ventral pallidum (VP), driving VTA DA neuron tonic population activity. Pedunculopontine tegmentum (PPTg) input acts on tonically active DA neurons to generate phasic bursts of firing: this constitute the behaviorally salient rapid DA response. (B) If an organism is in a benign context where rapid reactions are not necessary, the number of DA neurons firing is kept low and the PPTg will only activate phasic bursting in a small population of neurons. As a result, a salient stimulus will trigger a calm orienting response. (C) In contrast, if the organism is in a threatening environment, the vHipp-NAc-VP pathway causes a large population of DA neurons to be active, increasing vigilance to the environment. Now the same salient stimulus will cause a larger phasic response, driving the organism to rapidly orient to the stimulus to prepare an appropriate response. (D) In schizophrenia, DA neuron population activity is in a constant high-activity state. Hence, most of the stimuli the organism encounters will lead to maximal dopamine output, resulting in the attribution of strong behavioral importance to stimuli, even to stimuli that should be safely ignored.
Paper: The Circuitry of Dopamine System Regulation and its Disruption in Schizophrenia: Insights Into Treatment and Prevention. Anthony A Grace, et al. Schizophr Bull. 2019 Jan;45(1):148-157. PMC6293217, F2
Pathway figure: The hippocampus regulates DA neuron responsivity based on context
